MNXR144735: Phosphatidylleucine Synthase (SA) 2

Reaction: 50 CMP (MNXM1103302) + Phosphatidylleucine_SA2 (MNXM92571) = 50 L-leucine (MNXM1106761) + CDPdiacylglycerol (Saureus) (MNXM90614)
Not balanced or not checked.
Compounds:
- CMP (MNXM1103302; chebi:60377), C9H12N3O8P, charge -2, SMILES NC1=NC(=O)N([C@@H]2O[C@H](COP(=O)([O-])[O-])[C@@H](O)[C@H]2O)C=C1
- Phosphatidylleucine_SA2 (MNXM92571; seedM:cpd16090)
- L-leucine (MNXM1106761; chebi:57427), C6H13NO2, charge 0, SMILES CC(C)C[C@H]([NH3+])C(=O)[O-]
- CDPdiacylglycerol (Saureus) (MNXM90614; biggM:cdpdag_SA)

The same reaction in each source database:
- ModelSEED rxn10876 (Phosphatidylleucine Synthase (SA) 2; PLEUSA_SA2): L-Leucine + 0.02 CDPdiacylglycerol (Saureus) = CMP + H+ + 0.02 Phosphatidylleucine_SA2
